Relations of Homo sapiens CINP in Recon X, through Pathway Commons
The pairs below are inferred automatically from reactions and complexes. Any citations are for those, not for the pair itself.

CINP catalyses a step that precedes the step catalysed by HIRIP3 [PMID 10479480].